Relations of Homo sapiens SRR in KEGG, through Pathway Commons
The pairs below are inferred automatically from reactions and complexes. Any citations are for those, not for the pair itself.

SRR catalyses a step that follows the step catalysed by PISD; PTDSS1; PTDSS2 [PMID 11054547, 19014349]; SPTLC1.
SRR catalyses a step that precedes the step catalysed by PISD; PTDSS1; PTDSS2; SARS1; SARS2; SDS; SPTLC1.